Caption: The 5-fluorouracil (5-FU) metabolism pathway. In tumour cells 5-FU is converted to 5-fluorodeoxyuridine monophosphate (5-FdUMP) by the action of orotate phosphoribosyltransferase. 5-FdUMP inhibits the DNA synthesis by competing with deoxyuridine monophosphate (dUMP) for binding to thymidylate synthase in a complex that is stabilized by the reduced folate 5,10-methylene tetrahydrofolate. 5-FU can also inhibit RNA synthesis in a pathway that involves its metabolism by orotate phosphoribosyltransferase to 5-fluorouridine monophosphate (5-FUMP) and subsequent conversion to 5-fluorouridine triphosphate (5-FUTP) via 5-fluorouridine diphosphate (5-FUDP). Extracellular catabolism of 5-FU by dihydropyrimidine dehydrogenase reduces the level of 5-FU for the uptake into the tumour cells
Paper: Predictive diagnostics in colorectal cancer: impact of genetic polymorphisms on individual outcomes and treatment with fluoropyrimidine-based chemotherapy. Heidi Schwarzenbach. EPMA J. 2010 Sep;1(3):485-494. PMC3405340, F1
Pathway figure: The 5-fluorouracil (5-FU) metabolism pathway
